Reaction: aspartic acid = H2O
Not balanced or not checked.
Compounds:
- aspartic acid (MNXM1364495; chebi:22660), C4H7NO4, charge 0, SMILES NC(CC(=O)O)C(=O)O
- H2O (WATER; mnx:WATER), H2O, charge 0, SMILES [H]O[H]

The same reaction in each source database:
- ModelSEED: H2O = Aspartate

Names: beta-aspartyl-peptidase; 3.4.19.5-RXN.c; beta-aspartyl dipeptidase; beta-aspartyl peptidase; beta-aspartyldipeptidase
EC numbers: 3.4.19.5 (beta-aspartyl-peptidase)
Source identifiers: ModelSEED rxn18074
MetaNetX MNXR174430
